MNXR196805: ginsenosidase type I

Reaction: D-glucose + (20S)-ginsenoside F2 + L-arabinofuranose = (20S)-ginsenoside Rc + 2 H2O
Mass and charge balanced.
Compounds:
- D-glucose (MNXM1364061; chebi:4167), C6H12O6, charge 0, SMILES OC[C@H]1OC(O)[C@H](O)[C@@H](O)[C@@H]1O
- (20S)-ginsenoside F2 (MNXM1371024; chebi:77145), C42H72O13, charge 0, SMILES CC(C)=CCC[C@](C)(O[C@@H]1O[C@H](CO)[C@@H](O)[C@H](O)[C@H]1O)[C@H]1CC[C@]2(C)[C@@H]1[C@H](O)C[C@@H]1[C@@]3(C)CC[C@H](O[C@@H]4O[C@H](CO)[C@@H](O)[C@H](O)[C@H]4O)C(C)(C)[C@@H]3CC[C@]12C
- L-arabinofuranose (MNXM730692; chebi:6178), C5H10O5, charge 0, SMILES OC[C@@H]1OC(O)[C@H](O)[C@H]1O
- (20S)-ginsenoside Rc (MNXM731886; chebi:77154), C53H90O22, charge 0, SMILES CC(C)=CCC[C@](C)(O[C@@H]1O[C@H](CO[C@@H]2O[C@@H](CO)[C@H](O)[C@H]2O)[C@@H](O)[C@H](O)[C@H]1O)[C@H]1CC[C@]2(C)[C@@H]1[C@H](O)C[C@@H]1[C@@]3(C)CC[C@H](O[C@@H]4O[C@H](CO)[C@@H](O)[C@H](O)[C@H]4O[C@@H]4O[C@H](CO)[C@@H](O)[C@H](O)[C@H]4O)C(C)(C)[C@@H]3CC[C@]12C
- H2O (WATER; mnx:WATER), H2O, charge 0, SMILES [H]O[H]
EC numbers: 3.2.1.193 (ginsenosidase type I)

The same reaction in each source database:
- MetaCyc RXN-14589: ginsenoside Rc + 2 H2O => ginsenoside F2 + D-glucopyranose + L-arabinofuranose
